Target: NCAPD2+NCAPG+NCAPH+SMC2+SMC4
Organism: Homo sapiens
Identifier: complex of O95347_Q15003_Q15021_Q9BPX3_Q9NTJ3

Regulation collected from pathway and interaction resources:
- Binding partners, no direction known: MCPH1 [SPIKE; PMID 18718915]

Intercellular roles and location: intracellular